CYM1 (SGD:S000002838)
Organism: Saccharomyces cerevisiae S288C
Type: Gene Ontology causal activity model

Annotated activities:
- CYM1 has metalloendopeptidase activity [direct assay, mutant phenotype: PMID 15606766, PMID 15772085]
- CYM1 acts in protein catabolic process [mutant phenotype: PMID 15772085]
- CYM1 has zinc ion binding [automatically integrated combinatorial: PMID 30358795]
Other statements:
- CYM1 (active in mitochondrial matrix) [direct assay: PMID 21621546]
- CYM1 (located in mitochondrion) [direct assay: PMID 15606766]
- CYM1 (located in mitochondrion) [high throughput direct assay: PMID 14562095]
- CYM1 (located in mitochondrion) [high throughput direct assay: PMID 14576278]
- CYM1 (located in mitochondrion) [high throughput direct assay: PMID 16823961]
- CYM1 (located in mitochondrion) [high throughput direct assay: PMID 24769239]